glycerol teichoic acid (n=25), unlinked, unsubstituted (cpd16075) in ModelSEED biochemistry

BiGG gtca1, gtca2, gtca3

Formed in:
- 25 ATP + 25 D-Alanine + N-Acetyl-D-glucosamine + 25 CDPglycerol + UDP-N-acetyl-D-mannosamine <=> 25 PPi + UDP + 25 AMP + 25 CMP + 26 H+ + glycerol teichoic acid (n=25), unlinked, unsubstituted (rxn10889)
Consumed in:
- 2 glycerol teichoic acid (n=25), unlinked, + 2 glycerol teichoic acid (n=25), unlinked, unsubstituted + 2 glycerol teichoic acid (n=25), unlinked, D-ala substituted <=> Glucosyl Phosphoglycerol (SA) (rxn10861)